MNXR195252: reaction in the MetaNetX namespace

Reaction: ORF3 protein + Helicase = ORF3 protein-Helicase complex
Not balanced or not checked.
Compounds:
- ORF3 protein (MNXM1137526; sabiorkM:32326)
- Helicase (MNXM1137534; sabiorkM:32334)
- ORF3 protein-Helicase complex (MNXM1137533; sabiorkM:32333)
EC numbers: 3.6.4

The same reaction in each source database:
- SABIO-RK 15882: ORF3 protein + Helicase = ORF3 protein-Helicase complex
